MNXR102100: Oxaloacetate exchange

Reaction: oxaloacetate [side 1] = oxaloacetate [side 2]
Mass and charge balanced. Transport between compartments.
Compounds:
- oxaloacetate (MNXM46; chebi:16452), C4H2O5, charge -2, SMILES O=C([O-])CC(=O)C(=O)[O-]
EC numbers: 5.3.2.2 (oxaloacetate tautomerase)

The same reaction in each source database:
- BiGG EX_oaa_e (Oxaloacetate exchange): Oxaloacetate [model boundary] = Oxaloacetate [extracellular]
- BiGG HMR_9680 (Oxaloacetate transport, glycosomal): Oxaloacetate [cytosol] = Oxaloacetate [peroxisome]
- BiGG OAAt (Oxaloacetate transport): Oxaloacetate [extracellular] = Oxaloacetate [cytosol]
- BiGG OAAtex (Oxaloacetate transport via diffusion extracellular to periplasm): Oxaloacetate [periplasm] = Oxaloacetate [extracellular]
- BiGG OAAtf (Oxaloacetate transport via diffusion, flagellum): Oxaloacetate [f] = Oxaloacetate [cytosol]
- BiGG OAtm1 (Oxaloacetatetransporter,mitochondrion): Oxaloacetate [mitochondrion] = Oxaloacetate [cytosol]
- MetaCyc RXN-13407: oxaloacetate [outside] => oxaloacetate [inside]
- MetaCyc TRANS-RXN-226: oxaloacetate [inside] => oxaloacetate [outside]
- SABIO-RK 13795: Oxaloacetate [inside] <=> Oxaloacetate [outside]
- ModelSEED rxn13365 (Oxaloacetate transport; JM_Cre_602; OAAt; RXN-13407.cm; TRANS-RXN-226.cd): Oxaloacetate [inside] = Oxaloacetate [outside]
- ModelSEED rxn23651 (RXN-13407.cm; JM_Cre_602; Oxaloacetate transport; TRANS-RXN-226.cd): Oxaloacetate [outside] = Oxaloacetate [inside]
- ModelSEED rxn27375 (TRANS-RXN-226.cd; JM_Cre_602; Oxaloacetate transport; RXN-13407.cm): Oxaloacetate [inside] = Oxaloacetate [outside]
- ModelSEED rxn31201 (R_TCX17; JM_Cre_602; Oxaloacetate transport; RXN-13407.cm; TRANS-RXN-226.cd): Oxaloacetate [inside] = Oxaloacetate [outside]
- VMH HMR_9680: Oxaloacetate [peroxisome] => Oxaloacetate [cytosol]
- VMH OAAtex: Oxaloacetate [extracellular] => Oxaloacetate [periplasm]
